Regulation of early TH2 differentiation by TCR signal strength
Cytokines of the γc family control CD4+ T cell differentiation and function. Hidehiro Yamane, et al. Nat Immunol. 2012 Nov;13(11):1037-1044. PMC4825860, F2

A model for the regulation of early TH2 differentiation by TCR signal strength. When naive CD4+ T cells receive strong TCR signals (right), prolonged and intense activation of the Erk pathway results in not only the failure to upregulate TCR-driven early expression of GATA-3 but also transient inhibition of IL-2-mediated activation of STAT5, at least during the first 24 hours after stimulation, despite the abundant IL-2 production and IL-2R expression. This defect in both GATA-3 upregulation and STAT5 activation leads to a lack of both early production of IL-4 and subsequent TH2 differentiation. In contrast, when naive CD4+ T cells receive weak TCR signals (left), the degree of activation of the Erk pathway is not strong enough to suppress TCR-driven early expression of GATA-3 or to block STAT5 activation in response to small amounts of IL-2, which allows T cells to generate early production of IL-4 and to undergo subsequent TH2 differentiation.
